# 3-(hydroxyamino)phenol mutase
KEGG ortholog K20712
Symbol: glnA
EC: 5.4.4.3

## Reactions catalysed
* 3-Hydroxyaminophenol <=> Aminohydroquinone (R06988)
* 3-Hydroxyaminophenol <=> 4-Aminocatechol (R09284)

## Pathways
* Aminobenzoate degradation (map00627)
* Microbial metabolism in diverse environments (map01120)

## Functional classification
* Enzymes > 5. Isomerases > 5.4  Intramolecular transferases > 5.4.4  Transferring hydroxy groups > 5.4.4.3  3-(hydroxyamino)phenol mutase

## Cross-references
* COG: COG0174
* GO: 0034022

## References
* Schenzle A et al. 3-Hydroxylaminophenol mutase from Ralstonia eutropha JMP134 catalyzes a Bamberger rearrangement. J Bacteriol 181:1444-50 (1999) doi:10.1128/JB.181.5.1444-1450.1999
